Curated chemical-gene interactions, Comparative Toxicogenomics Database
Organism: Mus musculus

Interactions in context:
- the compound inhibits the reaction [Trinitrobenzenesulfonic Acid results in increased expression of IL1B protein] (PMID 19956958)
- the compound inhibits the reaction [Trinitrobenzenesulfonic Acid results in increased expression of IL6 protein] (PMID 19956958)
- the compound inhibits the reaction [Trinitrobenzenesulfonic Acid results in increased activity of MPO protein] (PMID 19956958)
- the compound inhibits the reaction [Trinitrobenzenesulfonic Acid results in increased expression of PTGS2 protein] (PMID 19956958)
- the compound inhibits the reaction [Trinitrobenzenesulfonic Acid results in increased phosphorylation of RELA protein] (PMID 19956958)
- the compound inhibits the reaction [Trinitrobenzenesulfonic Acid results in increased expression of TLR4 protein] (PMID 19956958)
- the compound inhibits the reaction [Trinitrobenzenesulfonic Acid results in increased expression of TNF protein] (PMID 19956958)

Compound: lancemaside A (MeSH C533150)
